Drug: Cocaine hydrochloride (JP18/USP)
KEGG drug D02182
Also called: Cocaine hydrochloride (TN)

Properties:
* Formula: C17H21NO4. HCl
* Exact mass: 339.1237
* Mol weight: 339.81

Efficacy:
* Anesthetic (topical), Narcotic

Targets:
* SLC6A3 (DAT1)
* SLC6A4 (HTT)
* SLC6A2 (NAT1)
* KCNH2
* SCN1A
* SCN2A
* SCN3A
* SCN4A
* SCN5A
* SCN8A
* SCN9A
* SCN10A
* SCN11A

Pathways of the targets:
* Synaptic vesicle cycle (hsa04721)
* Serotonergic synapse (hsa04726)
* Dopaminergic synapse (hsa04728)
* Cocaine addiction (hsa05030)

Interactions:
* CYP inhibition: CYP2D6
* Drug interaction

Class:
* Neuropsychiatric agent
* DG02030  Anesthetics
* DG01675  Local anesthetic
* DG01674  Esterified local anesthetic

Products:
* Other

Classification:
* Anatomical Therapeutic Chemical (ATC) classification > N NERVOUS SYSTEM > N01 ANESTHETICS > N01B ANESTHETICS, LOCAL > N01BC Esters of benzoic acid > N01BC01 Cocaine
* Anatomical Therapeutic Chemical (ATC) classification > R RESPIRATORY SYSTEM > R02 THROAT PREPARATIONS > R02A THROAT PREPARATIONS > R02AD Anesthetics, local > R02AD03 Cocaine
* Anatomical Therapeutic Chemical (ATC) classification > S SENSORY ORGANS > S01 OPHTHALMOLOGICALS > S01H LOCAL ANESTHETICS > S01HA Local anesthetics > S01HA01 Cocaine
* Anatomical Therapeutic Chemical (ATC) classification > S SENSORY ORGANS > S02 OTOLOGICALS > S02D OTHER OTOLOGICALS > S02DA Analgesics and anesthetics > S02DA02 Cocaine
* Drug groups > Neuropsychiatric agent > DG02030  Anesthetics > DG01675  Local anesthetic > DG01674  Esterified local anesthetic > DG00808  Cocaine
* Target-based classification of drugs > Ion channels > Voltage-gated ion channels > Sodium channels > SCN1A
* Target-based classification of drugs > Ion channels > Voltage-gated ion channels > Sodium channels > SCN2A
* Target-based classification of drugs > Ion channels > Voltage-gated ion channels > Sodium channels > SCN3A
* Target-based classification of drugs > Ion channels > Voltage-gated ion channels > Sodium channels > SCN4A
* Target-based classification of drugs > Ion channels > Voltage-gated ion channels > Sodium channels > SCN5A
* Target-based classification of drugs > Ion channels > Voltage-gated ion channels > Sodium channels > SCN8A
* Target-based classification of drugs > Ion channels > Voltage-gated ion channels > Sodium channels > SCN9A
* Target-based classification of drugs > Ion channels > Voltage-gated ion channels > Sodium channels > SCN10A
* Target-based classification of drugs > Ion channels > Voltage-gated ion channels > Sodium channels > SCN11A
* Target-based classification of drugs > Ion channels > Voltage-gated ion channels > Potassium channels > KCNH2
* Target-based classification of drugs > Transporters > Solute carrier family > SLC6 > SLC6A2 (NAT1)
* Target-based classification of drugs > Transporters > Solute carrier family > SLC6 > SLC6A3 (DAT1)
* Target-based classification of drugs > Transporters > Solute carrier family > SLC6 > SLC6A4 (HTT)
* Drugs listed in the Japanese Pharmacopoeia > Chemicals

Comment:
* ATC code: N01BC01 R02AD03 S01HA01 S02DA02
* Chemical structure group: DG00808
* Product (DG00808): D02182<US>

Cross-references:
* CAS: 53-21-4
* PubChem: 7849242
* ChEBI: 613010
* LigandBox: D02182
* NIKKAJI: J44.372G
